Organism: Shewanella amazonensis (strain ATCC BAA-1098 / SB2B)

Sub-pathway: L-glutamate and succinate from L-arginine
Step 2 of 5: N-succinylarginine dihydrolase, gene astB (Sama_1321), UniProt A1S572, EC 3.5.3.23
  N(2)-succinyl-L-arginine + 2 H2O + 2 H(+) = N(2)-succinyl-L-ornithine + 2 NH4(+) + CO2 [RHEA:19533]
  Function: Catalyzes the hydrolysis of N(2)-succinylarginine into N(2)-succinylornithine, ammonia and CO(2).
  Evidence for the pathway: by sequence model
Step 5 of 5: Succinylglutamate desuccinylase, gene astE (Sama_1708), UniProt A1S6A8, EC 3.5.1.96
  N-succinyl-L-glutamate + H2O = L-glutamate + succinate [RHEA:15169]
  Cofactors: Zn(2+)
  Function: Transforms N(2)-succinylglutamate into succinate and glutamate.
  Evidence for the pathway: by sequence model

Pathway: L-arginine degradation via AST pathway (amino-acid degradation) in Shewanella amazonensis (strain ATCC BAA-1098 / SB2B).
